# BIRC3-TNFRSF1B-TRAF1-TRAF2 complex

Organism: Homo sapiens
Source: CORUM
Cell line: HEK293 cells
Purification: anti tag coimmunoprecipitation
Reference: PMID 8548810

c-IAP1 (BIRC2) and c-IAP2 (BIRC3) are members of the TNFR2-TRAF signaling complex. Both proteins are recruited to TNFR2 (TNFRSF1B) by binding to the TRAF2-TRAF1 heterocomplex.

Subunits (4):
- TRAF2 (TNF receptor associated factor 2): TNF receptor-associated factor 2
- BIRC3 (baculoviral IAP repeat containing 3): Baculoviral IAP repeat-containing protein 3
- TRAF1 (TNF receptor associated factor 1): TNF receptor-associated factor 1
- TNFRSF1B (TNF receptor superfamily member 1B): Tumor necrosis factor receptor superfamily member 1B

Synonyms: c-IAP2-TNFR2-TRAF1-TRAF2 complex
Functions: tumor necrosis factor receptor superfamily complex; tumor necrosis factor receptor activity; tumor necrosis factor-mediated signaling pathway; regulation of inflammatory response
